Citrate cycle (TCA cycle) in Thermotoga sp. RQ7
Subsystem of Gautam2020-Metabolic network of Thermotoga sp. Strain RQ7 (BioModels BIOMD0000001092), a genome-scale metabolic model of Thermotoga sp. RQ7. It holds 4 reactions and 4 genes.
The model assigns no subsystems; reactions are grouped by the KEGG pathway of their KEGG reaction, so a group may be only a fragment of its pathway.

1. Fumarase, fumarate hydratase (FUM), EC 4.2.1.2
   Fumarate + H2O <-> L_Malate  (cytosol)
   Genes: TRQ7_RS02070 and TRQ7_RS02075
   Rhea 12463, 12461; KEGG R01082; MetaNetX MNXR99705

2. Malate dehydrogenase (MDH), EC 1.1.1.37, 1.1.1.299
   L_Malate + NAD <-> H + NADH; Nicotinamide adenine dinucleotide - reduced + Oxaloacetate  (cytosol)
   Genes: TRQ7_RS05350
   Rhea 21432, 21433; KEGG R00342; MetaNetX MNXR101439

3. citrate synthase (CS), EC 2.3.3.16, 2.3.3.1, 2.3.3.3
   Acetyl_CoA + H2O + Oxaloacetate -> Citrate + CoA + H  (cytosol)
   Genes: TRQ7_RS03315
   Rhea 16847, 16846; KEGG R00351; MetaNetX MNXR96920

4. Pyruvate carboxylase (PC), EC 6.4.1.1
   ATP + Bicarbonate + Pyruvate -> ADP + H + Oxaloacetate + Phosphate  (cytosol)
   Rhea 20847, 20844; KEGG R00344; MetaNetX MNXR102391